FBXO21
Organism: Homo sapiens
Identifier: O94952
Protein name: F-box only protein 21

Regulation collected from pathway and interaction resources:
1. Binding partners, no direction known: CNTNAP4 [HPRD, SPIKE; PMID 12421765, 17145710]; CUL1 [HINT, InnateDB; PMID 21145461, 26085330]; SKP1 [HINT, IntAct; PMID 26085330, 33961781]

Intercellular roles and location: intracellular